MITOCHONDRIAL GLUTATHIONE: FEATURES, REGULATION AND ROLE IN DISEASE
MITOCHONDRIAL GLUTATHIONE: FEATURES, REGULATION AND ROLE IN DISEASE. Montserrat Marí, et al. Biochim Biophys Acta. ;1830(5):3317-3328. PMC3578987, F2

Intrinsic, or mitochondrial pathways, and extrinsic, or death receptor pathway, converge to a common pathway involving the activation of caspase-3 by the apoptosome culminating in cell death execution. In type II cells, the extrinsic and intrinsic pathways are integrated through the cleavage of Bid by caspase-8 consequently linking mitochondria to the control of cell death.

Candidate Homo sapiens genes, from OCR of the figure and alias matching: TNF, FAS, BID, UROS
Candidate Mus musculus genes, from OCR of the figure and alias matching: Tnf, Fas, Bid, Uros
